MIBiG BGC0001522: auroramycin

Organism: Streptomyces filamentosus (NCBI taxon 67294)
Biosynthetic class: PKS
Locus: MH101993.1
Annotation: completeness unknown, quality questionable.

Compounds
- auroramycin: bioactivity: antibacterial, antifungal

Genes, in cluster order
- AWR88379.1 (609 aa, - strand): hypothetical protein
- AWR88380.1 (460 aa, + strand): hypothetical protein. predicted role: biosynthetic, additional; domains Peptidase_M16, Peptidase_M16_C
- AWR88381.1 (456 aa, + strand): hypothetical protein. predicted role: biosynthetic, additional; domains Peptidase_M16, Peptidase_M16_C
- AWR88382.1 (271 aa, + strand): hypothetical protein
- AWR88383.1 (235 aa, + strand): putative GntR family transcriptional regulator. predicted role: regulatory
- AWR88384.1 (93 aa, - strand): hypothetical protein
- AWR88385.1 (975 aa, + strand): putative GCN5-related N-acetyltransferase
- AWR88386.1 (198 aa, + strand): hypothetical protein
- AWR88387.1 (395 aa, + strand): hypothetical protein
- AWR88388.1 (216 aa, + strand): hypothetical protein
- AWR88389.1 (964 aa, - strand): putative LuxR family transcriptional regulator. predicted role: regulatory
- AWR88390.1 (328 aa, - strand): putative NAD-dependent epimerase/dehydratase. predicted role: biosynthetic, additional; domain order NAD_binding_4
- AWR88391.1 (407 aa, - strand): putative nucleotide sugar dehydrogenase. predicted role: biosynthetic, additional
- AWR88392.1 (226 aa, - strand): hypothetical protein. predicted role: biosynthetic, additional; domains PIG-L
- AWR88393.1 (3822 aa, + strand): putative beta-ketoacyl synthase. predicted role: biosynthetic; domain order PKS_KS(Modular-KS) - PKS_AT - PKS_DH - PKS_KR - PKS_PP - PKS_KS(Modular-KS) - PKS_AT - PKS_DH - PKS_KR - PKS_PP - Thioesterase
- AWR88394.1 (445 aa, + strand): putative crotonyl-CoA reductase / alcohol dehydrogenase. predicted role: biosynthetic, additional; domain order PKS_ER
- AWR88395.1 (336 aa, + strand): putative 3-oxoacyl-(acyl carrier protein) synthase III. predicted role: biosynthetic, additional; domains fabH
- AWR88396.1 (286 aa, + strand): putative 3-hydroxybutyryl-CoA dehydrogenase. predicted role: biosynthetic, additional
- AWR88397.1 (327 aa, + strand): putative glycosyltransferase, MGT family. predicted role: biosynthetic, additional; domains MGT
- AWR88398.1 (1643 aa, + strand): putative beta-ketoacyl synthase. predicted role: biosynthetic; domain order PKS_Docking_Nterm - PKS_KS(Modular-KS) - PKS_AT - PKS_KR - PKS_PP - PKS_Docking_Cterm
- AWR88399.1 (3630 aa, + strand): putative beta-ketoacyl synthase. predicted role: biosynthetic; domain order PKS_Docking_Nterm - PKS_KS(Modular-KS) - PKS_AT - PKS_DH - PKS_KR - PKS_PP - PKS_KS(Modular-KS) - PKS_AT - PKS_DH - PKS_KR - ACP - PKS_Docking_Cterm
- AWR88400.1 (255 aa, - strand): putative TetR family transcriptional regulator. predicted role: regulatory
- AWR88401.1 (336 aa, + strand): putative ABC transporter ATP-binding protein. predicted role: transport
- AWR88402.1 (265 aa, + strand): putative ABC-2 type transporter. predicted role: transport
- AWR88403.1 (258 aa, - strand): putative thioesterase. predicted role: biosynthetic, additional; domain order Thioesterase
- AWR88404.1 (5417 aa, + strand): putative beta-ketoacyl synthase. predicted role: biosynthetic; domain order PKS_Docking_Nterm - PKS_KS(Modular-KS) - PKS_AT - PKS_DH - PKS_KR - ACP - PKS_KS(Modular-KS) - PKS_AT - PKS_DH - PKS_KR - ACP - PKS_KS(Modular-KS) - PKS_AT - PKS_DH - PKS_KR - PKS_PP - PKS_Docking_Cterm
- AWR88405.1 (3791 aa, + strand): putative phosphopantetheine-binding domain- containing prot ein. predicted role: biosynthetic; domain order PKS_PP - PKS_KS(Modular-KS) - PKS_AT - PKS_DH - PKS_KR - ACP - PKS_KS(Modular-KS) - PKS_AT - PKS_DH - PKS_KR - ACP - PKS_Docking_Cterm
- AWR88406.1 (398 aa, - strand): putative cytochrome P450. predicted role: biosynthetic, additional; domains p450
- AWR88407.1 (546 aa, - strand): putative AMP-dependent synthetase and ligase. predicted role: biosynthetic, additional; domain order AMP-binding
- AWR88408.1 (79 aa, + strand): putative acyl carrier protein. predicted role: biosynthetic, additional; domain order PP-binding
- AWR88409.1 (558 aa, + strand): putative AMP-dependent synthetase and ligase. predicted role: biosynthetic, additional; domain order AMP-binding
- AWR88410.1 (329 aa, - strand): putative malonyl CoA-acyl carrier protein transacylase. predicted role: biosynthetic, additional; domain order PKS_AT
- AWR88411.1 (464 aa, - strand): putative aminotransferase. predicted role: biosynthetic, additional; domain order Aminotran_1_2
- AWR88412.1 (448 aa, - strand): hypothetical protein
- AWR88413.1 (305 aa, - strand): putative haloalkane dehalogenase. predicted role: biosynthetic, additional; domains PF00561, Abhydrolase_6
- AWR88414.1 (431 aa, + strand): putative glycosyltransferase, MGT family. predicted role: biosynthetic; domains MGT
- AWR88415.1 (356 aa, + strand): putative glucose-1-phosphate adenylyl/ thymidylyltransferas e. predicted role: biosynthetic, additional; domains NTP_transf_3
- AWR88416.1 (349 aa, + strand): putative NAD-dependent epimerase/dehydratase. predicted role: biosynthetic, additional; domain order NAD_binding_4
- AWR88417.1 (454 aa, + strand): hypothetical protein
- AWR88418.1 (242 aa, - strand): putative methyltransferase. predicted role: biosynthetic, additional
- AWR88419.1 (330 aa, + strand): putative glycosyltransferase, MGT family. predicted role: biosynthetic; domains MGT
- AWR88420.1 (422 aa, - strand): hypothetical protein
- AWR88421.1 (438 aa, + strand): putative cytochrome P450. predicted role: biosynthetic, additional; domains p450
- AWR88422.1 (429 aa, + strand): putative glycosyltransferase, MGT family. predicted role: biosynthetic; domains MGT
- AWR88423.1 (338 aa, + strand): putative oxidoreductase. predicted role: biosynthetic, additional
- AWR88424.1 (396 aa, + strand): putative DegT/DnrJ/EryC1/StrS aminotransferase. predicted role: biosynthetic, additional; domain order Aminotran_1_2
- AWR88425.1 (445 aa, - strand): putative ABC transporter, permease component
- AWR88426.1 (270 aa, - strand): putative ABC transporter ATP-binding protein. predicted role: transport
- AWR88427.1 (114 aa, + strand): hypothetical protein
- AWR88428.1 (258 aa, - strand): hypothetical protein
- AWR88429.1 (276 aa, + strand): putative rhodanese domain-containing protein
- AWR88430.1 (485 aa, - strand): hypothetical protein
- AWR88431.1 (390 aa, + strand): hypothetical protein
- AWR88432.1 (439 aa, - strand): hypothetical protein. predicted role: biosynthetic, additional
- AWR88433.1 (414 aa, - strand): putative major facilitator transporter. predicted role: transport
- AWR88434.1 (390 aa, + strand): hypothetical protein
- AWR88435.1 (266 aa, + strand): putative inositol monophosphatase. predicted role: biosynthetic, additional
- AWR88436.1 (57 aa, - strand): hypothetical protein
- AWR88437.1 (217 aa, + strand): putative response regulator. predicted role: regulatory
- AWR88438.1 (410 aa, + strand): putative sensor histidine kinase. predicted role: regulatory
- AWR88439.1 (98 aa, + strand): hypothetical protein
- AWR88440.1 (320 aa, + strand): hypothetical protein
- AWR88441.1 (152 aa, - strand): hypothetical protein
- AWR88442.1 (144 aa, + strand): hypothetical protein
- AWR88443.1 (130 aa, + strand): hypothetical protein
- AWR88444.1 (95 aa, + strand): hypothetical protein
- AWR88445.1 (231 aa, + strand): hypothetical protein. predicted role: transport

References: PMID 29799651